Enzyme: phosphodiesterase I
EC 3.1.4.1
Class: Hydrolases > Acting on ester bonds > Phosphoric-diester hydrolases
Systematic name: oligonucleotide 5'-nucleotidohydrolase
Also called: 5'-exonuclease; 5'-phosphodiesterase; 5'-nucleotide phosphodiesterase; oligonucleate 5'-nucleotidohydrolase; 5' nucleotide phosphodiesterase/alkaline phosphodiesterase I; 5'-NPDase; 5'-PDase; 5'-PDE; 5'NPDE; alkaline phosphodiesterase; nucleotide pyrophosphatase/phosphodiesterase I; orthophosphoric diester phosphohydrolase; PDE I; phosphodiesterase (ambiguous); exonuclease I

Reaction
Hydrolytically removes 5'-nucleotides successively from the 3'-hydroxy termini of 3'-hydroxy-terminated oligonucleotides

Comment
Hydrolyses both ribonucleotides and deoxyribonucleotides. Has low activity towards polynucleotides. A 3'-phosphate terminus on the substrate inhibits hydrolysis.

Orthologs
fanconi-associated nuclease 1 (FAN1, MTMR15, K15363): human FAN1; Arabidopsis AT1G48360
ectonucleotide pyrophosphatase/phosphodiesterase family member 1/3 (ENPP1_3, CD203, K01513): human ENPP1, ENPP3; Arabidopsis AT4G29680

History
EC 3.1.4.1 created 1961

References
Khorana GH. Phosphodiesterases. In: Boyer PD, Lardy H, Myrback K (eds). The Enzymes. 2nd ed. Vol. 5. New York: Academic Press; 1961. p. 79-94.
